Relations of Homo sapiens DCBLD2 in PhosphoSitePlus, through Pathway Commons

DCBLD2 has its phosphorylation controlled by ABL1 [PMID 15951569, 17016520, 17389395, 17646646, 18180459, 18578522 and 23 more]; FYN [PMID 15951569, 17016520, 17389395, 17646646, 18180459, 18578522 and 19 more].